Butorphanol Promotes Macrophage Phenotypic Transition to Inhibit Inflammatory Lung Injury via K Receptors
Butorphanol Promotes Macrophage Phenotypic Transition to Inhibit Inflammatory Lung Injury via κ Receptors. Guangxin Luan, et al. Front Immunol. 2021;12:692286. PMC8294090, F11

Graphical summary of the effects and mechanisms of butorphanol on sepsis-induced ALI. Upon binding of LPS to TLR4, macrophages are activated and accumulated at the site of infection where they are polarized into the M1 (a pro-inflammatory) and M2 (an anti-inflammatory) phenotypes. However, butorphanol may mitigate sepsis-induced ALI by promoting macrophage transition from M1 to M2 phenotype secondary to the inhibition of NF-κB and MAPKs, and the TRIF-mediated IFN signaling pathway through κ receptors.

Candidate Homo sapiens genes, from OCR of the figure and alias matching: MYD88, ARG1, IRF7
Candidate Mus musculus genes, from OCR of the figure and alias matching: Myd88, Arg1, Irf7
